PLA2G4C (Homo sapiens): relations recorded in HumanCyc
These relations were computed from reaction records, so a cited paper may support only one of the underlying steps.

PLA2G4C catalyses a step that follows the step catalysed by CEPT1 [PMID 1904318, 2925608, 8083230, 9417066, 9705332, 10085124 and 16 more]; CHPT1; LPCAT1 [PMID 1904318, 2925608, 8083230, 9417066, 9705332, 10085124 and 18 more]; LPCAT2 [PMID 1904318, 2925608, 8083230, 9417066, 9705332, 10085124 and 18 more]; LPCAT3 [PMID 1904318, 2925608, 8083230, 9417066, 9705332, 10085124 and 21 more]; LPCAT4 [PMID 1904318, 2925608, 8083230, 9417066, 9705332, 10085124 and 21 more].
PLA2G4C catalyses a step that precedes the step catalysed by CLC; LGALS13; LPCAT1 [PMID 1904318, 2925608, 8083230, 9417066, 9705332, 10085124 and 18 more]; LPCAT2 [PMID 1904318, 2925608, 8083230, 9417066, 9705332, 10085124 and 18 more]; LPCAT3 [PMID 1904318, 2925608, 8083230, 9417066, 9705332, 10085124 and 21 more]; LPCAT4 [PMID 1904318, 2925608, 8083230, 9417066, 9705332, 10085124 and 21 more]; LYPLA1; LYPLA2; PLA2G15; PNPLA6.